A drug

Properties:
- Formula: (C42H66O14)2. C3H6O
- Exact mass: 1646.9324
- Mol weight: 1648.01

Efficacy:
- Cardiotonic

Targets:
- ATP1A

Pathways of the targets:
- Cardiac muscle contraction (hsa04260)
- Adrenergic signaling in cardiomyocytes (hsa04261)

Metabolism:
- Transporter: ABCB1

Class:
- Cardiovascular agent
- DG01703  Cardiotonic
- DG01698  Cardiac glycoside
- DG01697  Digitalis cardiac glycoside
- DG01653  Antiarrhythmics
- Transporter substrate
- DG01665  ABCB1 substrate

This drug is Metildigoxin (JP19).
KEGG drug D02587
Also called: Lanirapid (TN)

Classification:
- Anatomical Therapeutic Chemical (ATC) classification > C CARDIOVASCULAR SYSTEM > C01 CARDIAC THERAPY > C01A CARDIAC GLYCOSIDES > C01AA Digitalis glycosides > C01AA08 Metildigoxin
- Therapeutic category of drugs in Japan > 2  Agents affecting individual organs > 21  Cardiovascular agents > 211  Cardiotonics > 2113  Digitalis
- Drug groups > Cardiovascular agent > DG01703  Cardiotonic > DG01698  Cardiac glycoside > DG01697  Digitalis cardiac glycoside > DG00191  Metildigoxin
- Drug groups > Cardiovascular agent > DG01653  Antiarrhythmics > DG00191  Metildigoxin
- Drug groups > Transporter substrate > DG01665  ABCB1 substrate > DG00191  Metildigoxin
- Target-based classification of drugs > Enzymes > Hydrolases (EC3) > ATPase > ATP1A
- Drugs listed in the Japanese Pharmacopoeia > Chemicals
- Drug metabolizing enzymes and transporters [br08309.html] > Drug transporters

Comment:
- Digitalis glycoside
- Therapeutic category: 2113
- ATC code: C01AA08
- Chemical structure group: DG00191
- Product (DG00191): D02587<JP>

Cross-references:
- PubChem: 17396758
- LigandBox: D02587
